Phenoxyl-rad-of-phenolic-donors (cpd27852) in ModelSEED biochemistry

formula C6H4OR, charge 0; SMILES *c1ccc([O])cc1

Synonyms: a phenolic radical donor; a phenoxyl radical of a phenolic donor

MetaCyc Phenoxyl-rad-of-phenolic-donors; ChEBI 139521

Formed in:
- H2O2 + Phenolic-Donors <=> 2 H2O + 2 Phenoxyl-rad-of-phenolic-donors (rxn20520, EC 1.11.1.7)
- H2O2 + 2 Phenolic-Donors <=> 2 H2O + 2 Phenoxyl-rad-of-phenolic-donors (rxn45658)